Recombinant flagellin TLR agonist FLICd binds to TLR5 on the surface of different cell types (macrophages, dendritic cells, lymphocytes, etc
TLR Agonist Immunoadjuvants Provide Effective Protection Against PCV2 and PRV Infections in a Bivalent Subunit Vaccine for PCV2 and PRV. Fulai Yu, et al. Vet Sci. 2025 Jan;12(1). PMC11768675, F8

The recombinant flagellin TLR agonist FLICd binds to TLR5 on the surface of different cell types (macrophages, dendritic cells, lymphocytes, etc.). By activating the MyD88-dependent signaling pathway and the NF-κB signaling pathway, FLICd induces the expression of a series of cytokines, such as IL-6 and IL-8, and activates the innate immune cells. The activated macrophages and dendritic cells present vaccine PCV2 and PRV antigen proteins to B cells and helper somatic cells (CD4) Th cells, further activating effector B cells to express antibodies to PCV2- and PRV-specific antigens
